Caption: The regulatory network of key differentially expressed genes in yellow-fleshed turnip. (a) The regulatory network of carotenoid accumulation in yellow-fleshed turnip. PSY, phytoene synthase; Z-ISO, ζ-carotene isomerase; ZDS, ζ-carotene desaturase; LYCE, lycopene ε-cyclase; LYCB, lycopene β-cyclase. The differentially expressed gene changes were represented by the log2FPKM. The differential carotenoid metabolite changes are shown in the column diagram. (b) Purple circles represent carotenoid metabolites. Yellow blocks represent structural genes involved in carotenoid biosynthesis pathway. Blue circles represent different families of transcription factors whose expression was highly correlated with the above five carotenoid metabolites. The size of the circle and block represents the number of correlations.
Paper: Transcriptomics Integrated with Metabolomics Unveil Carotenoids Accumulation and Correlated Gene Regulation in White and Yellow-Fleshed Turnip (Brassica rapa ssp. rapa). Yanjing Ren, et al. Genes (Basel). 2022 Jun;13(6):953. PMC9222417, F5
Pathway figure: Transcriptomics Integrated with Metabolomics Unveil Carotenoids Accumulation and Correlated Gene Regulation in White and Yellow-Fleshed Turnip (Brassica rapa ssp. rapa)
